impaired, Development
Key event 577, AOP-Wiki

Level of organisation: Individual
Component: process developmental process (GO:0032502), action abnormal
Upstream events: Increased, Viral susceptibility
Downstream events: Decrease, Number of worker bees

Part of:
- Suppression of immune system contributes to impaired development and leads to colony loss/failure (AOP 84, as key event)